Rotenone (part 1 of 7)
Homo sapiens, Comparative Toxicogenomics Database, MeSH D012402

Rotenone results in decreased expression of mRNA:
- ABCG8, ABTB3, ACKR1, ADAMTS10, ADAT3, ADGRB3, ADGRG2, ADH1C, ADIG, ADPGK-AS1, AGAP1-IT1, AGER, AKAP3, AKR1D1, ALDH1L2, ALDH8A1, AMER3, AMH, AMIGO3, ANKRD24, ANKRD35, ANO5, ANTXR1, AP1G2, APC, APOBEC4, ARAP2, ARPP21, ARRDC4, ARVCF, ATF4, ATP5F1E, MT-ATP6, ATP8B5P, AVIL, B3GALT2, B9D2, BAAT, BCHE, BCL11B, BCL2L10, BEST4, BMP3, BMP4, BMP5, BNC2, BNIP5, BRINP1, BRINP2, BRINP3, BRINP3-DT, C10orf143, PRMT2IP, C1QL4, C2orf81, C3orf62, C5orf58, CABP2, CABP7, CACHD1, CACNA2D2, CAPN8, CATSPER1, CATSPERQ, CBR3, CCAR1, CCDC157, CCDC89, CCK, CCL26, CCL27, CD109, CD200, CD300LD, CD36, CD40LG, CD59, CDC25A, CDC42EP3, CDH10, CDH18, CDH9, CELF4, CEMIP2, CENPU, CFAP119, CFAP184, CFAP206, CFAP52, CHAC1, CHADL, CHASERR, CIBAR1-DT, CIT, CLBA1, CNGA4, COL2A1, COL5A2, COX19, CREB1, CROT, CRTAC1, CRYBA1, CTSF, CTTNBP2, CTXN3, CUX2, CXADRP3, CYP27B1, CYP27C1, CYP3A7, CYP51A1-AS1, CYSRT1, MT-CYB, CYTIP, DACT3-AS1, DBH, DCLK3, DCT, DDX17, DDX5, DENND2D, DGCR2, DGCR8, DHRS2, DHRS7C, DLX2, DNAJC22, DNALI1, DOCK2, DOK3, DPH6-DT, DRC2, DRGX, DSE, DUSP26, DUSP5P1, ECM2, EFHC1, EGFLAM, EGR1, EID1, EIF5, ELOA2, ELOB, ELP1, EMX2OS, ENTREP1, EPAS1, EPCIP (PMID 29955902)
- ERP44, ESPNL, ESRRB, ETNK1, ETS2, EWSR1, EXTL1, FABP12, FAM13A-AS1, FAM171B, FAM181B, FAM230I, SACK1H, FASTKD5, FBXL9P, FBXO5, FBXO9, FGF2, FIGN, FLRT2, FLRT3, FMN2, FOXD4, FOXJ1, FOXP2, FRAT1, FREY1, FRMPD2, FSTL5, FTCD, FZD3, FZD7, GAGE2B, GAL3ST4, GALR1, GAREM1, GAS2L3, GDAP1, GFRA2, GJC3, GNAT3, GON7, GPR39, GPRASP1, GPRIN2, GRASLND, GRM2, GRXCR1, GSG1L, H1-10-AS1, H2AB3, H2AC20, H2BC21, HBBP1, HBP1, HCFC1, HDAC2, HECW1, HES5, HEY1, HSPA12A, HSPA12B, HSPA1B, HTR5A, HTR5A-AS1, HTR7, IDH1, IER5, IFT22, IL3RA, ING3, INTS6L, IPO5P1, IPO9, SNHG14, IRX3, ISL2, ISM1, ITFG1-AS1, ITGA10, JDP2, KAZALD1, KCND2, KCNJ5-AS1, KCNK10, KCNQ1DN, KCNS1, KCTD10, KDM4A, KIAA1549L, KIF25-AS1, KLF10, KLF5, KLHL4, KLK15, KLKB1, KRT31, KRT33A, KRT34, KRTAP2-3, KYNU, LARGE1, LCP1, LDHB, LGALS16, LGALSL, LGR6, LHX2, LHX4-AS1, LHX9, LIAT1, LIMD2, LINC00269, LINC00334, LINC00375, LINC00487, LINC00515, LINC00648, LINC00667, LINC01163, LINC01246, LINC01338, LINC01398, LINC01399, LINC01435, LINC01441, LINC01449, LINC01909, LINC01963, LINC02139, LINC02293, LINC02325, LINC02587, LINC02593, LINC02878, LMO1, LMO3, LRBA, LRFN5, LRRC34, LRRC3B, LRRC66, LRRC77P, LRRC8A, LRRN3, LRRN4CL, LRTM2, LY6G5C, LYPD1, MAMDC2-AS1 (PMID 29955902)
- MAN1A1, MAP1A, MASTL, MBNL2, MC1R, MED10, MED31, MFSD6, MGAT4C, MIR22HG, MLC1, MND1, MORC2-AS1, MPC1L, MPZL3, MS4A12, MTERF1, MTFR2, MTG1, MUC1, MXD4, MYD88, MYO1H, MYOM3, MYOZ2, NAGPA, NAT14, NCAM2, NCAPD3, NCAPG, NCOA5, MT-ND1, MT-ND2, MT-ND3, NEUROG1, NFE2L2, NGB, NIM1K, NME9, NPPA-AS1, NPY5R, NRGN, NRXN1, NSUN7, NTN1, NTRK3, NUDT18, NXPH3, NXPH4, OBSL1, OGA, OLFML3, OPCML, OR1F1, OR1G1, OR52A5, OR56A1, OR5B12, OTOP3, PCDH10, PCDH11Y, PCDH17, PCDH18, PCDH20, PCDH8, PDRG1, PDZRN4, PELI1, PENK, PGBD2, PHGDH, PIM2, PITX2, PLEKHG3, PLXNC1, PNN, PNRC1, POLA1, POPDC2, POU2F1, POU3F2, POU3F4, PPAN-P2RY11, PPM1H, PPP1R10, PPP1R16A, PPP1R1B, PPP1R26-AS1, PPP1R2B, PPP1R3B, PRICKLE1, PRKCB, PRMT8, PROM1, PRR19, PRR22, PRRG1, PRSS27, PSAT1, PSMA8, PSMG3-AS1, PSPN, PTPN3, PTPRCAP, PTPRO, PTPRR, PWAR5, QRICH2, RAB11B-AS1, RAB25, RAB27B, RAB36, RAET1E, RALYL, RBM14-RBM4, RBM25, RBM26, RDH5, RECQL4, RFLNB, RFX3-DT, RGL1, RHPN1, RIPK1, RNASEH2C, RNF125, RNF182, RNF186, RPL27A, RPP38-DT, RSPH4A, RSPO3, RSU1P2, RTL8B, RTP1, RXRG, RYR2, SAA2, SCARNA18, SCML4, SCN1A, SDCBP2-AS1, SDR16C6P, SEL1L, SEL1L3, SEMA3A, SEMA3D, SERPINI1, SESN2, SFPQ (PMID 29955902)
- SGK1, SGO2, SKIDA1, SLC10A4, SLC16A5, SLC1A1, SLC24A4, SLC60A1, SLC6A13, SLC6A3, SLC6A9, SLC7A6, SLC9A9, SLITRK1, SLITRK3, SMARCA2, SMARCA5-AS1, SMIM18, SNAR-A3, SNAR-B2, SNAR-D, SNAR-F, SNAR-G2, SNAR-H, SNORA30, SNORA38, SNORA48, SNORD28, SNORD61, SOHLH1, SOX12, SOX5, SPAG5-AS1, SPESP1, SPMIP6, SRD5A3-AS1, SRSF10, SRSF2, SRSF3, SSR4P1, SSX8P, ST8SIA3, STS, SULF1, SULF2, SYNPR, SYT6, TACC3, TAMM41, TESK2, TGFBR2, TIGAR, TIGD3, TMEM255A, TMEM31, TMEM88, TMIE, TOB2P1, TRA2A, TRAIP, TRAPPC6A, TRIM58, TRIM72, TRPC4, TSNAXIP1, TSPYL4, TTTY18, TTTY8, TUBB4A, TUBB4B, TXNL4B, TYRP1, UBASH3B, UBTF, UBXN4, UCN2, UPF1, USB1, VCAN, VCP, VSNL1, VWA5A, WLS, YTHDC1, ZBED6, ZBTB2, ZFHX4-AS1, ZFP3, ZIC4, ZNF140, ZNF207, ZNF281, ZNF295-AS1, ZNF304, ZNF326, ZNF407-AS1, ZNF462, ZNF547, ZNF552, ZSWIM5, ZSWIM8-AS1 (PMID 29955902)
- AARS1, AATF, ABCA1, ABCC5, ABCF1, ABCF3, ABHD6, ACADVL, ACD, ACTN1, ADAM10, ADAM12, ADAM8, AHSA1, AKAP8, AKR1B1, AKR1B10, AKR7A2, AKT1, ALDH2, ALDH7A1, ALDH9A1, AMDHD2, AMER1, ANKRD20A13P, ANO10, AOPEP, AP2M1, AP3M1, APLP1, ARID4A, ARL4D, ASF1B, ASGR1, ATM, ATMIN, ATP11B, ATP11C, ATP5F1B, ATP5F1C, ATP6V0B, ATP6V0E1, ATP6V1B2, ATRX, B3GALT6, BCL2L1, BCL2L11, BCL2L13, BCL2L2, BCL3, BCL7B, BLCAP, BMF, BRD3, BRMS1L, BZW1, C1S, CACNA1A, CALCOCO1, CALM3, CALR, CAMK2B, CAPS, CAST, CCND3, CCNE2, CCT5, CDC45, CDH2, CDK4, CDT1, CEL, CENPK, CEP57, CES1, CHERP, CHMP4A, CHMP6, CHRNA4, CIAO2A, CLSTN1, CNTN1, COG4, COIL, COL4A2, COPS5, CORO1A, CPSF4, CRAMP1, CREBBP, CRIM1, CRK, CTTN, CYC1, DAAM1, DAPK1, DAXX, DBNDD2, DCK, DDR1, DDX10, DDX42, DDX60, DEPDC1, DFFB, DLL4, DMRTA1, DNAJB4, DNM1, DNTTIP2, DYRK3, E2F8, EBF1, ECI1, EEF2K, EIF1, EIF3C, EIF3E, ELAVL1, ELAVL3, ELMOD1, EMX1, EMX2, ENDOG, EP300, ETFA, EXO1, EXOSC5, FAM13A, FAM174A, SACK1D, FASN, FBXL12, FERMT2, FHL2, FIG4, FKBP14, FKBP4, FOXO4, FRS2, FSD1, FSTL1, FUT4, FYN, FZD1, G6PD, GAA, GABPB1, GALNT3, GAP43 (PMID 33512557)
- GEN1, GINS3, GLDC, GLI3, GLRX, GMIP, GNAI2, GNB5, GPC1, GRM4, GSTM2, GUCY2C, GUSBP15, H1-4, H2BC3, H3C10, H3C2, HDGFL3, HEXA, HK1, HMGA2, HSP90AB1, HSPA2, HTATSF1, ID1, IDE, IER2, IFI6, IFITM2, IFITM3, IGF2R, IGFBP2, IGHMBP2, IGKC, IKZF1, ILK, INA, INPP4B, INSM1, ITPR2, JUNB, KDM3A, KDM5A, KDM5B, KIAA0753, KLHL9, KRT18, LAMP1, LGMN, LIG1, LILRB3, LMNA, LMOD1, LOXL1, LRP1, LRRC41, LYAR, MAFF, MAFG, MAGI1, MALAT1, MANF, MAP1B, MAP2, MAT2A, MBTPS1, MCM3, MITF, MMP2, MORN2, MPO, MRE11, MTA1, MYB, MYBL1, MYBL2, MYCBP2, MYO10, NAA20, NANOG, NAV1, NCAM1, NCAN, MT-ND6, NDRG1, NEFH, NFATC4, NFIL3, NFKBIB, NFKBIZ, NGRN, NIT1, NNT, NOL3, NOLC1, NOP56, NOTCH1, NOTCH3, NPC1, NR5A1, NRG1, NSA2, NTRK1, NUDCD3, NUDT5, NUP85, NUP88, NUSAP1, OLIG2, ONECUT1, OTUD7B, OXCT1, P2RX3, PAICS, PAK4, PCDHA1, PCDHA9, PDCD6IP, PDE1A, PDGFB, PEG10, PFKFB4, PGF, PHKA1, PHKB, PHLDA1, PI4KA, PIK3C3, PINK1, PIP4K2B, PITPNA, PITX3, PLS1, PLXDC2, PMM2, PNKP, POLR2E, POU4F1, POU4F2, PPARA, PPARD, PPM1D, PPP1R15A, PPP1R17, PPP2CA, PPP2R5A, PRKACA, PRKAG1, PRKAR1A, PRKG1 (PMID 33512557)
- PRKN, PRR7, PSIP1, PSMD2, PSME2, PSMG1, PTK2B, PTPN1, PTPN6, PTPRF, PUS1, PUS7, PVR, RAB6C, RBM12B, RGS2, RHOB, RNF121, RNPS1, ROBO1, ROCK1, RPAP3, RPP38, RPS10, RRP12, RTKN, RTN4IP1, SAT1, SATB1, SCARB1, SCOC, SCRN1, SDHAP2, SEM1, SEMA6D, SERPINE2, SGK2, SIX1, SKIC8, SLC11A2, SLC2A6, SLC3A2, SLIT2, SMAD3, SMC1A, SMNDC1, SNX11, SNX13, SOCS2, SOX9, SPDEF, SPEN, SRXN1, SST, STAT4, STK10, STK25, STUB1, SULT1A1, SYNE2, SYP, TBX2, TCEAL4, TCF4, TCTA, TCTN1, TFAP2A, TGFB3, TLK2, TM9SF3, TMEM185A, TMEM65, TNFRSF21, TNIP1, TOMM34, TOMM70, TOPORS, TPD52L2, TPM1, TPR, TRIM13, TRPV1, TSKU, TSPAN3, TST, TUBB3, TUBG1, TUT7, UBE2L6, UBE2T, UBE2V2, UGDH, UHRF1, UQCRFS1, USP7, VEGFA, VPS72, WDR3, WDTC1, WNT5A, XRCC5, YTHDF1, YWHAB, ZDHHC16, ZEB2, ZMIZ1, ZNF367, ZNF586, ZNF589, ZNG1E, ZW10 (PMID 33512557)
- ABCC2, AGR3, ATF3, BLNK, CD9, CSF3R, EDN1, HSP90B1, IL18R1, MT1E, MT1G, MT1M, MT1X, MT2A, S100A10, SLC2A1, SLC2A3 (PMID 36586010)
- CCR2, NPB, PCDHGC3, RUNX2, SDR42E2, SLC22A15, SYCE1L (PMID 29331484)
- COL9A2, DNAAF3, LRRC8D, MYH3, PLEKHG4, PPFIA4 (PMID 32178731)
- APLN, CIART, FBXL8, SNAI3 (PMID 32870474)
- CHRNA7, DPYSL3, OPRD1, TP53 (PMID 37210002)
- DNM1L, MFN2, PPARGC1A, TFAM (PMID 30240821)
- ARL2, FN1, TNFRSF11B (PMID 17651460)
- HNRNPM, TXNIP, TYMS (PMID 24810058)
- NDUFS1, NDUFS2, NDUFS4 (PMID 24755484)
- BMI1, EZH2 (PMID 33157086)
- CDC6, UQCRHL (PMID 32368861)
- COL3A1, FGF7 (PMID 37394047)
- DDC, VAPB (PMID 34642769)
- HSPA8, SNCA (PMID 27133439)
- MZF1, RBM3 (PMID 34602532)
- NFKB1, STAT3 (PMID 31408661)
- ATP6V0A1 (PMID 31648047)
- BCL2 (PMID 23963993)
- CP (PMID 19019832)
- FAS (PMID 8902626)
- FMC1 (PMID 29371327)
- HSPA5 (PMID 26864693)
- IDH3A (PMID 30818834)
- SIRT1 (PMID 25991017)

Rotenone results in increased expression of mRNA:
- AASS, ABRAXAS1, ACOT1, ACOT13, ACSS2, ACTA1, ADA, ADIRF, ADORA2B, AGAP3, AGTRAP, ALDOB, ALDOC, ALKAL2, ANGPTL2, ANKFN1, ANKRD13C-DT, ANKRD37, ANKRD44, ANXA4, APOL5, AQP7P3, ARHGAP45, ARHGAP8, ARMS2, ARSG, ASB2, ASIP, ATP13A4, ATP6AP1L, ATRAID, BAALC-AS2, BDKRB2, BDNF, BEND6, BGLAP, BLVRB, BTN3A2, C11orf96, C20orf141, C20orf203, C4orf17, C8orf89, CA3, CACNA1H, CACNG1, CAMK2D, CAMK2N1, CASR, CBFA2T3, CCDC169, CCNB1IP1, CCNB3, CDC42EP1, CDH3, CEACAM6, CEBPB, CEP43, CERK, CES5A, CFAP61, CHPT1, CHST8, CILP2, CLCNKB, CLEC4G, CMKLR1, CNN2, COBLL1, COL23A1, COLEC11, COPG2IT1, COX8C, CPEB1, CPNE1, CPT1A, CR1L, CREB5, CTSLP8, CYLC1, CYTOR, DCXR, DEFB103A, DHCR7, DHRS13, DLK1, DOC2B, DOK4, DSC3, DUSP16, DUSP6, DVL1, ECEL1, ECRG4, EGFL6, EGFR-AS1, EHBP1L1, ELFN2, ELK3, ELP2, EMP2, ENDOD1, ENHO, EPDR1, ERCC2, FABP3, FAM131C, FAM149A, FAM43B, FAT1, FBXL14, FBXO27, FBXO47, FBXW12, FDFT1, FGF19, FHL2, FOXP3, FYCO1, GADL1, GAL, GALNT15, GALNT18, GANC, GAS1, GCHFR, GDF15, GHDC, GNA14, GNB4, GPCPD1, GRB10, GRIN3B, GSDMB, GTF2H5, GTF2IRD1, GUCA1C, GYG1, H1-2, H1-3, HBQ1, HCAR2, HCK, HDAC10, HDHD5-AS1, HES2, HEXB, HHIPL2, HK2, HLF (PMID 29955902)
- HRK, HS3ST1, HSD17B14, HSD17B6, HSD3B7, HSF1, HSPB8, HTR3E, HYI, IFI27L2, IGFN1, IGSF10, IGSF21, IL10RA, IL11, IL12B, IL17B, INAVA, INF2, INTU, IRAK1, IRGC, ISG15, ITGA3, JUND, KCNE2, KCNIP1, KCNIP4, KCNJ11, KCNJ8, KCNMB2, KCNQ4, KHDRBS2, KLK1, KLK14, KRTAP19-7, LAMTOR5-AS1, LCAL1, LCN15, LDHD, LDLRAD4, LECT2, LEFTY1, LINC00159, LINC00301, LINC00353, LINC00473, LINC00640, LINC00882, LINC01023, LINC01115, LINC01176, LINC01260, LINC01698, LINC01711, LINC02182, LINC02210-CRHR1, LINC02308, LINC02525, LINGO3, LITAF, LPP, LRRC36, LSS, LY6E-DT, MANBA, MAP4K2, MCAM, MESP1, MEST, METRNL, METTL27, MFNG, MICOS13, MIR4435-2HG, MIR7-3HG, MLXIP, MMP23B, MPST, MSH5, MTHFD1, MTSS2, MUCL1, MUCL3, MVP, MXRA8, MYH7B, NBPF12, NCOR2, NCR3LG1, NDUFV3, NECAB2, NEDD9, NHLH1, NINJ1, NIT2, NKD2, NMNAT3, NPAS1, NPC2, NPM3, NPPC, NPTX2, NRP1, NUDT7, NUPR2, NWD2, OR12D2, OR7E12P, OTOF, PALM3, PCAT29, PCAT6, PCBD1, PCBP3, PCP4, PCSK1, PCYT2, PDGFA, PDK4, PEAR1, PFKP, PGAP6, PGM1, PHGR1, PID1, PIP5KL1, PIWIL4, PKIB, PKN1, PKN3, PLAAT3, PLEKHB1, PLEKHG7, PLGRKT, PLIN4, PMF1-BGLAP, PON2, PPIL6, PPP1R27, PRR5-ARHGAP8, PRSS48, PRSS56, PSMB10, PTPN7, PUSL1, PYGL, R3HDM2, RAB37, RABGGTB (PMID 29955902)
- RAD52, RADX, RAPGEF1, RARRES2, RFFL, RHBDF1, RHBDF2, RILPL1, RLBP1, RSAD1, SALL1, SAMD5, SCARNA2, SCARNA9, SCG2, SDHAF4, SDIM1, SEC24B-AS1, SEMA3B, SEMA5B, SEZ6L, SFR1, SFXN4, SH2D2A, SHC3, SLC12A4, SLC12A7, SLC16A14, SLC16A6, SLC16A9, SLC25A37, SLC29A1, SLC29A2, SLC2A4RG, SLC39A4, SLCO1C1, SMAD1-AS2, SMCR6, SNHG19, SNORA55, SNORA8, SNORD115-1, SNORD115-4, SNTG2, SORL1, SOX8, SPACA9, SPRY1, SPRY4, SPRY4-AS1, SQOR, SSC4D, ST6GALNAC4, STAC2, STAT5A, STX17-DT, STX3, TBC1D16, TBC1D2, TCIRG1, TCP11, TEAD3, TECTB, TGFB1I1, THAP8, THBS2, THBS4, TIMP1, TLR9, TM4SF19, TMC6, TMEM105, TMEM120A, TMEM161B-DT, TMEM176A, TMEM190, TMEM256, TMEM52, TMEM54, TNC, TNFAIP3, TPCN1, TRABD2B, TRERNA1, TRIM47, TRO, TSPO, TTC7B, TTYH2, TXNDC2, UAP1L1, UNC5B, UPP2, UQCC2, USH1C, VEGFC, VEPH1, VGF, WFDC1, WSCD1, ZCWPW1, ZFAND2B, ZFP36, ZFR2, ZNF436-AS1, ZNF581, ZP3, ZPR1, ZSWIM7, ZYX (PMID 29955902)
- AASDHPPT, ABCC4, ACAT2, ACLY, ACTL6A, ADGRG1, ADH5, ADI1, ADO, AHCY, ALDH3A2, ALG8, AMH, AMZ2, ANLN, ANXA2, ANXA2P2, ANXA5, APBB2, ARF4, ARFIP2, ARL1, ARNT, ARPC3, ARPP19, ASB3, ATG3, ATP6AP1, AURKA, AURKB, B2M, BANF1, BCAS2, BEX3, BIRC5, BLOC1S2, BLVRA, BTG3, BUB1, BUB1B, C6orf62, CAB39, CANX, CCNA2, CCNB1, CCNB2, CCNG1, CCT6A, CD58, CDC20, CDC25B, CDC42, CDCA8, CDK1, CDK5, CDKN3, CENPF, CENPU, CENPW, CEP55, CHUK, CIAO2B, CIB1, CISD1, CKS1B, CKS2, CLDN5, CLK1, CLPX, CLTC, CMSS1, CNN3, COA6, COASY, COMT, COPZ1, COX6B1, COX8A, CREM, CRKL, CRYZ, CYP51A1, DAD1, DBF4, DCTN6, DCUN1D4, DECR1, DEK, DEPDC1B, DERA, DHRS7, DHX15, DLAT, DLGAP5, DNAJB9, DNAJC15, DNM1L, DPY30, DSG2, DUSP11, DUSP3, DYNLL1, DYNLT3, EAPP, EEF1B2, EI24, EIF2B1, EIF3D, EIF3K, EIF4EBP1, ELOC, ERO1A, EXOSC4, EXOSC8, RUMY1, RUMY3, FBL, FBXO11, FEZ2, FLNA, GADD45A, GCLM, GDI2, GET1, GFUS, GGH, GNB1, GPI, GPHRA, GPHRB, GPS1, GPX4, GRIA2, GSK3B, GSR, GSTM3, GSTP1, GTF2A2, GTF2E2, H2AC8, H2AZ1, H2BC5, HAT1, HAUS1, HCST, HMGCR, HMMR, HMOX1, HOMER1, HPRT1 (PMID 33512557)
- HS2ST1, HSD17B11, HSP90B1, IARS2, IDH3A, IDI1, IFITM1, IFRD1, IFRD2, IKBIP, IKBKG, INPP1, IQGAP1, ITFG1, ITGB1, JKAMP, KCTD5, KHDRBS3, KIF11, KIF14, KIF15, KIF20A, KIF23, KIF2C, KLHDC2, KNL1, KNSTRN, LBR, LDHA, LEPROTL1, LRP4, LSM1, LSM2, LSM5, LUM, LYPLA1, MAD2L1, MCUR1, MDM2, ME1, MLLT11, MND1, MOB1A, MORF4L2, MRPL14, MRPL19, MRPL3, MRPL37, MRPS17, MRPS6, MSMO1, MTFR1, MTHFD2, MTMR2, NAMPT, NCAPH, NCK1, NDUFA1, NDUFA13, NDUFV2, NEFL, NEIL3, NEK2, NENF, NEUROD1, NFYB, NIPSNAP3A, NME1, NME2, NOP58, NOSIP, NQO1, NR3C1, NUDT21, NUF2, NUP133, NUP62, OAZ1, OIP5, ORC6, ORMDL2, OST4, OSTC, PANK3, PAPOLA, PAPSS1, PCMT1, PDHX, PFN1, PGA5, PGRMC1, PHGDH, PIN1, PLK1, POLB, POLE3, POLR2I, POLR2K, POP5, PPA1, PPIA, PPIE, PPP1CB, PPP1CC, PRC1, PRDX1, PRDX2, PRDX3, PRELID3B, PRKAB1, PRR11, PSAT1, PSENEN, PSMA4, PSMB3, PSMC6, PSMD10, PSMD14, PSRC1, PTK2, PTTG1, RAB11FIP2, RAB1A, RAB31, RAD21, RAE1, RALA, RECQL, RHEBP1, RNF4, RPL11, RPL13A, RPL17, RPL19, RPL22, RPL26, RPL27, RPL28, RPL3, RPL32, RPL35, RPL36, RPL4, RPL6, RPL8, RPL9, RPS13, RPS18, RPS25, RPS27A (PMID 33512557)
- RPS27L, RPS3, RPS5, RPS6, RPS7, RRAGA, RRP1B, RUVBL1, RWDD4, S100A13, SACM1L, SCCPDH, SCP2, SDHB, SEC11A, SEC23A, SELENOS, SENP6, SERTAD1, SGCB, SGO2, SH3BGRL3, SHCBP1, SLBP, SLC25A46, SLC25A5, SLC25A6, SLC30A1, SLC35B1, SLC35F2, SLC71A1, SLC7A5, SMAD5, SMC4, SNAI2, SNHG8, SNRPG, SPAG5, SPAG7, SPC25, SPOPL, SRP9, SRSF2, SRSF7, SRSF9, STMN1, STMN2, STXBP1, SUCLA2, SUMO1, SUPV3L1, SUZ12, SYPL1, TACC3, TAF9, TAGLN, TALDO1, TBP, TBPL1, TCEAL9, TFAM, TIMMDC1, TM9SF2, TMBIM6, TMCO1, TMED10, TMEM126A, TMEM128, TMEM14C, TMEM97, TOMM20, TOP2A, TP53I3, TPX2, TRAPPC3, TRIB3, TRIM2, TRIP13, TTK, TUBA1B, TUBB2A, TXNRD1, UBA52, UBB, UBE2C, UBE2G1, UBE2K, UQCRQ, USO1, VAMP7, VBP1, VDAC2, VIM, VKORC1, WASHC4, XPO7, XRN2, YKT6, ZFAND1, ZFAND2A, ZNF682, ZRANB2, ZWILCH (PMID 33512557)
- ATM, ATP5F1E, ATP5MC3, ATP5ME, ATP5MG, ATP5PF, ATP5PO, ATR, ATXN3, BARD1, BRCA1, BRCA2, CCNH, CHEK1, CNOT7, COX4I1, COX5A, COX5B, COX7A2, COX7B, COXFA4, EXO1, FANCA, FANCC, FANCD2, FANCE, FANCF, FANCG, HUS1, MRE11, MRPS9, MUS81, NDUFA10, NDUFA3, NDUFA6, NDUFA9, NDUFB1, NDUFB2, NDUFB3, NDUFB4, NDUFB5, NDUFB6, NDUFB7, NDUFB8, NDUFS4, NDUFS6, NDUFS8, NUDT1, POLA1, POLE2, RAD1, RAD17, RAD18, RAD50, RAD51, RAD51AP1, RAD54B, RAD9A, RFC4, RFC5, TP53, UBE2N, UQCRB, UQCRC1 (PMID 18191903)
- CALR, CEL, COL2A1, EBF1, EPHA3, FTL, G6PD, GCLC, GDF7, HSP90AA1, HSPA1A, HSPA5, MAFG, MARCKS, NFE2L2, NRG1, P2RX3, POU4F1, PPP1R15A, SFRP2, SQSTM1, XBP1 (PMID 36586010)
- ATP6V0A2, ATP6V0A4, ATP6V0B, ATP6V0C, ATP6V0D1, ATP6V0E2, ATP6V1A, ATP6V1B1, ATP6V1C1, ATP6V1C2, ATP6V1D, ATP6V1E2, ATP6V1F, ATP6V1G1, ATP6V1H, IL1B, IL6 (PMID 31648047)
- AKTIP, ATP6V0E1, CASP4, CASP5, CASP7, CSNK2A1, CSNK2A2, CYP46A1, FOS, MAPK8, MAPK8IP1, MAPK9, PLK3, PPP1R12B, USP48, WNK1 (PMID 32368861)
- ATXN3L, CADPS2, FHL1, HJV, HSPA1L, OR6A2, PCDHB2, RBBP6, TBCC, TRIM6 (PMID 29331484)
- ADRA2C, BCL3, EML2, GIPR, HCN2, KDM7A, NEFM, PHLDB3 (PMID 32178731)
- ADAM8, CXCL12, EPHA2, FIBIN, MT1E, MT1G (PMID 32870474)
- ASNS, ASS1, CBS, CTH, NOXA1 (PMID 24810058)
- CD63, CD81, CD9, TSG101 (PMID 25682864)
- CXCL8, IL1A, MMP3 (PMID 32949572)
- CYP3A5, KLHL24, NOS3 (PMID 34642769)
- HSPD1, SOD1, SOD2 (PMID 32092105)
- PSMB4, PSMB6, PSMC4 (PMID 27345029)
- ATF4, DDIT3 (PMID 19233273)
- BAX, CASP3 (PMID 23963993)
- CD14, CD38 (PMID 10491287)
- HSPE1, PPARGC1A (PMID 21536665)
- PRKAA1, SREBF1 (PMID 17651460)
- BCL2 (PMID 16679036)
- EDNRA (PMID 37210002)
- FTH1 (PMID 18325346)
- LONP1 (PMID 28940366)
- MEF2D (PMID 23984410)
- MIR195 (PMID 23807224)
- MIR384 (PMID 26864693)
- MMP1 (PMID 37394047)
- MT2A (PMID 16402917)
- PARK7 (PMID 18377993)
- PPID (PMID 18614807)
- VDAC1 (PMID 18802751)

Rotenone results in decreased expression of protein:
- AAMP, AARS2, AARSD1, ABCF2, ABHD11, ABRACL, ACACA, ACAD10, ACADM, ACBD3, ACSF2, ACTA1, ACTC1, ACTL6A, ADAMTS3, ADD2, ADSS1, AGAP3, AGPAT1, AHCYL1, AHCYL2, AKAP12, AKAP8L, AKAP9, ALKBH5, ALKBH7, ANKFY1, ANKRD28, ANKZF1, AOX1, APP, APPL2, APTX, ARF4, ARFGAP1, ARHGAP17, ARHGEF2, ARIH2, ARMC10, ARMC6, ARMH3, ARVCF, AS3MT, ASAP3, ASCC2, ASCC3, ASH2L, ASNS, ATIC, ATXN3, B2M, B4GALT1, BABAM2, BAG1, BAG5, BCAR1, BCAS2, BCAT1, BCL10, BNIP1, BNIP3, BPTF, BRD9, BTAF1, CAD, CALM1, CALM2, CALM3, CAMK2G, CARM1, CASK, CASP7, CBL, CBX8, CCDC127, CCDC158, CCDC88A, CCDC93, CCNB1, CCNYL1, CDC123, CDC5L, CDC73, CDIPT, CDK12, CDK17, CDK6, CELF1, CENPV, CFAP298, CFAP36, CHAMP1, CHCHD2, CHCHD5, CHD1, CHD1L, CHTF18, CIAO1, CIAO2B, CIAO3, CMC1, CNP, CNRIP1, CNTN2, COASY, COG3, COG4, COG5, COL12A1, COMMD2, COPG2, COQ5, COX6A1, COX7A2L, CPSF3, CPT2, CPTP, CREG1, CRK, CRYBB2, CSDE1, CTCF, CTNNA2, CTR9, CWC27, CXXC1, CYB5R2, CYP51A1, DAB2, DAB2IP, DBN1, DCAF8, DCAKD, DCLK2, DCUN1D1, DDX19A, DDX20, DDX3X, DDX41, DDX5, DENND5A, DENND5B, DHX38, DICER1, DIS3, DMXL2, DNAJB5, DNM1, DNM3, DNPEP (PMID 39603559)
- DOCK1, DOCK7, DPH6, DSP, DTNBP1, DUS3L, ECHDC3, ECPAS, ECSIT, EDC4, EFL1, EFNB1, EGFR, EIF1B, EIF2AK2, EIF2D, EIF4A1, ELAC2, ELMO2, ELP1, ENO2, ESRP1, ETFA, ETFB, ETFDH, EXOC2, EXOC4, EXOC5, EXOC6, EXOC7, EXOC8, EXOSC5, EYA1, EYA4, FAF2, FAHD1, SIRAL2, ARB2A, FANCD2, FARSA, FBXL18, FBXO7, FHIP2A, FIS1, FLCN, FMNL3, FSD1L, GADD45GIP1, GALK1, GALNS, GART, GBE1, GCN1, GDF11, GEMIN4, GGA2, GGA3, GLRX3, GLS, GLUL, GMEB1, GNAQ, GNL3, GOLGB1, GOLT1B, GON4L, GORAB, GOSR2, GPKOW, GPN2, GRIPAP1, GRSF1, GRWD1, GSTA4, GSTK1, GSTZ1, GTF2E2, GULP1, H1-6, H2AC6, H2AZ1, H2AZ2, HAUS3, HDHD5, HDLBP, HEATR6, HELLS, HIP1R, HMCES, HNRNPA2B1, HNRNPA3, HNRNPF, HNRNPLL, HNRNPR, HPCA, HPCAL1, HS1BP3, HSPA1A, HSPA1B, HSPA2, HYPK, IAH1, IDH2, IDH3B, IFIT5, IGDCC3, IGF2BP1, IGF2BP2, IGFBP2, IKBKB, ILK, INTS9, IPO4, IPO9, IQGAP2, ISCA2, ISG15, ISYNA1, IWS1, JUP, KAT7, KAT8, KATNAL1, KDM3B, KIF3A, KPNA3, L1CAM, LEF1, LGMN, LIN7A, LLGL1, LONP1, LONP2, LRRC40, LRRC4B, LRWD1, LTN1, LUC7L, LUC7L2, LYPLA1, LZTFL1, MAIP1, MAN2A1, MAP2K2, MAP3K4, MAPK14, MAPK3, MAPK7, MAPK8IP3, MATN2 (PMID 39603559)
- MAVS, MCM2, MCM4, MCM6, MCM7, MCU, MED18, MED22, METAP1, METRN, METTL1, METTL15, MEX3A, MGMT, MIER1, MLLT1, MORF4L2, MPP1, MPP2, MPPED1, MPPED2, MPRIP, MRI1, MRPL1, MRPL18, MRPL19, MRPL44, MRPL47, MRPS18C, MRPS30, MRPS35, MSI1, MTA3, MTF2, MTHFD1, MTMR6, MTX2, MYO9B, N4BP2, NAA25, NAB2, NAMPT, NAPB, NUCLEOLIN, NCOR1, NCOR2, NDC80, NDUFA10, NDUFS1, NDUFS4, NEDD4L, NEFL, NELFB, NES, NIBAN1, NIFK, NMRAL1, NOB1, NOL11, NOL7, NOVA1, NRCAM, NUB1, NUBP2, NUDCD3, NUDT11, NUP37, NXN, OARD1, OGT, OSBPL1A, OTUD7B, OTULIN, OXR1, OXSR1, P4HTM, PAK2, PALS1, PALS2, PAPOLA, PAPOLB, PARP2, PATL1, PBK, PBX1, PCBP2, PCK2, PCNT, PDCD4, PDE4DIP, PDP1, PDXK, PEG10, PHF6, PLAA, PLCD1, PLS1, PNMA1, PNPO, POGK, POGLUT1, POGZ, POLD1, POLD2, POLR2I, POLR3C, POMK, POR, PPID, PPIL4, PPM1A, PPP1CA, PPP1CB, PPP1R8, PPP2R5D, PPP3CB, PPT1, PRDX6, PRIM1, PRIM2, PRKAA1, PRKAB1, PRKAR1B, PRMT1, PRORP, PSMC4, PSMC5, PSME2, PSMF1, PTBP2, PTGES3, PTGR2, PTK7, PTPN1, PTPN12, PTPN23, PTRH1, PUM1, PUS1, QSOX1, QTRT1, RAB3GAP2, RAD23B, RALGAPA1, RANBP1, RANBP2, RANBP6, RASAL2, RAVER1, RAVER2 (PMID 39603559)
- RBBP7, RBM12B, RBM39, RBM4, RBM4B, RCOR2, RDH11, RELCH, REPS1, REXO2, RFC1, RFC2, RFC5, RFTN1, RGL2, RIC8A, RINT1, RIPOR1, RMDN1, RNF20, RNF25, RNF31, RNF40, RNGTT, RNH1, RPA1, RPAP1, RPL19, RPL21, RPL23A, RPL35, RPL39, RPL39P5, RPLP2, RPP14, RPS10, RPS13, RPS14, RPS29, RPTOR, RRAS, RSBN1L, RSF1, RSU1, RTCA, RTF1, RTF2, RUFY1, RYR2, S100A13, SAFB, SAFB2, SAMHD1, SAR1B, SARM1, SARNP, SARS2, SAT2, SBF1, SCGN, SCPEP1, SCRIB, SDAD1, SEC24A, SEPTIN5, SERBP1, SERINC1, SF1, SHC1, SINHCAF, SIX4, SKIC8, SLC35B2, SLC4A1AP, SLIT2, SLTM, SMARCAD1, SMARCB1, SMIM20, SMUG1, SNCG, SNW1, SNX18, SNX30, SNX7, SPAG5, SPARC, SPART, SRP68, SRSF4, SSBP2, SSU72, STAT2, STK39, STK4, STX12, STX18, STX6, STX7, STXBP1, SUB1, SUCLA2, SULT1A1, SULT1A2, SULT4A1, SYNE1, SYNE2, TAB1, TAF15, TAF6L, TARBP2, TBC1D4, TBC1D9B, TBCK, TBL2, TCERG1, TCF25, TCF7, TELO2, TFAP2A, TFAP2E, TFIP11, TGM2, THOC3, TLK2, TLN2, TMEM126A, TMEM201, TNPO3, TOM1L1, TOR1AIP2, TP53BP1, TP53RK, TPM2, TPPP, TPRKB, TRAPPC6A, TRIM25, TRIM28, TRIO, TRIP13, TRMT1L, TRMT5, TRNAU1AP, TRUB1, TSC2, TSFM, TTC38, TTC5, TTLL12 (PMID 39603559)
- TUBB4A, TUFM, TUT4, TXNL4B, UBA2, UBA5, UBLCP1, UBXN6, UFL1, URI1, USO1, USP10, USP13, USP19, USP22, USP27X, USP47, USP48, USP5, UTP3, UTRN, VAPB, VARS2, VIRMA, VKORC1L1, VPS26A, VPS35, VSNL1, VWA5A, WAPL, WASF2, WASL, WDR12, WDR26, WDR33, WDR37, WDR73, WDR77, WDTC1, WNK1, WRNIP1, WTAP, XPO1, XPO5, XPO6, YARS2, YEATS4, YY1AP1, ZBED1, ZC3HAV1, ZC3HAV1L, ZFHX4, ZFYVE1, ZMYM2, ZMYM4, ZNF346, ZNF512, ZNF618, ZNF622, ZNF638, ZNF768 (PMID 39603559)
- ATG12, ATG5, ATG7 (PMID 30141137)
- ACAD9, HSPA9 (PMID 16565515)
- HTRA2, IDH3A (PMID 19763263)
- MZF1, RBM3 (PMID 34602532)
- PPARGC1A, TFAM (PMID 30240821)
- RELA, STAT3 (PMID 31408661)
- BCL2 (PMID 19539006)
- BMI1 (PMID 33157086)
- CP (PMID 19019832)
- FBXO22 (PMID 34182063)
- FUNDC1 (PMID 32001317)
- HIF1A (PMID 20546814)
- HMOX1 (PMID 24451142)
- HNRNPH1 (PMID 23246602)
- ITGAL (PMID 17149696)
- MAPT (PMID 16930453)
- MFN2 (PMID 24792327)
- PARK7 (PMID 28245986)
- PCMT1 (PMID 24631677)
- PRKN (PMID 31926197)
- SIRT1 (PMID 25991017)
- SNCA (PMID 27133439)
- SQSTM1 (PMID 30673822)
- TNFRSF11B (PMID 17651460)

Rotenone results in increased expression of protein:
- AAK1, ABHD14B, ABHD16A, ABRAXAS2, ACAA1, ACLY, ACOT9, ACOX1, ACP2, ADAM9, ADAMTS4, ADRM1, AFP, AGA, AGRN, AIMP1, AIP, AKAP7, ALDH1A1, ALDH8A1, ANO6, ANTXR1, ANXA7, AP2A2, APOOL, ARFGEF1, ARG1, ARL3, ARL6IP1, ARL8A, ATG3, ATP1A1, ATP1B3, ATP5F1B, ATP5MF, ATP6V0D1, ATP6V1A, ATP6V1E1, ATRN, BABAM1, BAK1, BCAT2, BET1, BLMH, BRIX1, CHLSN, CA4, CALB1, CAPZA1, CARHSP1, CCDC3, CCDC47, CCDC51, CCDC6, CCT3, CEMIP2, CENPA, CEP170, CHID1, CHMP1A, CISD2, CLPTM1, CLU, COL14A1, COL4A2, COL5A1, COPS6, COPS8, COPZ1, COX5A, CPQ, CPSF1, CRIP2, CTBS, CTSC, CTTNBP2NL, DDX21, DES, DHCR24, DHPS, DNAJC13, DNMT3A, DPYSL5, DSC2, DUT, ECH1, EI24, ELMOD2, EMC10, EMC4, EMC7, ENDOD1, ENTPD5, ERGIC3, EXOSC2, EXTL2, FAM177A1, FAP, FBL, FBLN7, FBN1, FBN2, FH, FHOD1, FN1, FTO, FYTTD1, GALC, GALNT2, GHDC, GLMN, GLTP, GMPR2, GNPNAT1, GOLGA7, GOT2, GPN1, GREM2, GSDME, GTPBP1, H1-0, H1-5, H2BC10, H2BC14, H3-4, H3-5, H3C12, HECTD4, HSD17B12, HSPA4, HSPH1, HTRA1, INTS6, ITGA6, ITIH4, KRT13, KRT87P, KRTAP2-1, KRTAP2-2, KTI12, L1TD1, LGI1, LMF2, LPAR1, LPCAT3, LRRC57, LSM14B, LYRM7, MAOA, MAOB (PMID 39603559)
- MAP2K6, MAT2A, MCCC2, ME2, MED17, MFGE8, MGAT1, MGP, MLEC, MMP2, MRPL11, MRPL54, MTAP, MYH14, MYO1C, MYO5A, NAA50, NADK2, NARS1, NCKAP1, NCOA5, NEGR1, NHLRC2, NIPBL, NIPSNAP3A, NOC4L, NSMCE3, NUDCD2, NUDT15, NUP160, NUP35, NXF1, OGDH, OSTC, OXA1L, OXCT1, PACC1, PACS2, PBXIP1, PCCA, PCCB, PCOLCE, PCYOX1L, PDGFRB, PDIA6, PHB2, PHPT1, PITPNA, PLA2G15, PLGRKT, PLIN2, POLR3D, PPM1G, PRDX3, PRKAR2A, PRMT5, PRSS35, PSMD1, PSMD12, PTAR1, PTGES2, PTRH2, PTTG1IP, PURA, PYCR2, RAB14, RAB18, RAB21, RAB5B, RAB5C, RAB7A, RAC1, RAC3, RANBP10, RBM7, RMND1, RPL13A, RPL13AP3, RPL14, RPL24, RPL5, RPL6, RPL7L1, RTN3, SALL4, SAP18, SCAMP2, SDF2L1, SDHC, SEC23IP, SEC61G, SERPINB2, SERPINE2, SH3BP1, SH3GLB2, SIN3B, SLC1A5, SLC25A1, SLC25A13, SLC25A22, SLC25A6, SLC2A14, SLC2A3, SLC30A1, SLC35F6, SLC39A10, SLC44A2, SMAP1, SMARCA5, SORD, SPCS2, SPIN1, SPOCK1, SPPL2A, SRM, SSR4, STOML2, STRN3, SUMF2, SUPT4H1, SURF2, TBC1D24, TCP1, TFRC, THBS1, THOC2, THUMPD1, TIA1, TIMM13, TM9SF2, TMCO1, TMEM106B, TMEM109, TMEM165, TMEM214, TMEM259, TMEM97, TMOD3, TMPO, TMX3, TNC, TOMM40, TOMM5, TOMM7, TOR1AIP1, TPP2, TRRAP, TSPAN13, TSPAN3, TTC7B (PMID 39603559)
- TTYH3, TUBB2A, TXNDC12, UBAP2L, UBE2A, UBQLN1, UBR4, UGDH, UPF3B, UQCRC2, USP12, USP39, USP46, VCAN, VEZT, VPS4A, VPS4B, WBP11, WBP2, XPNPEP3, TSLIG1, ZC3H14, ZMPSTE24 (PMID 39603559)
- ATG7, CD63, CD81, CD9, PDCD6IP (PMID 25682864)
- ATF6, EIF2AK3, ERN1, PRKAA1 (PMID 30141137)
- COX4I1, HSPD1, HSPE1, PHB1 (PMID 21536665)
- ATF4, DDIT3, EIF2S1 (PMID 19233273)
- CDKN1A, OPA1, SSBP1 (PMID 21223980)
- HTRA2, IDH3A, PDHB (PMID 19763263)
- PGAM5, PINK1, PRKN (PMID 37156403)
- ANPEP, CD38 (PMID 8833408)
- CASP3, TP53 (PMID 23963993)
- SOD1, SOD2 (PMID 32092105)
- BAX (PMID 19539006)
- BCL2 (PMID 16679036)
- BECN1 (PMID 18032788)
- DIABLO (PMID 26276080)
- DNM1L (PMID 29183837)
- FTH1 (PMID 18325346)
- GLB1 (PMID 37394047)
- IL1B (PMID 36446982)
- IL6 (PMID 32949572)
- JUN (PMID 32368861)
- MEF2D (PMID 23984410)
- MFN2 (PMID 31926197)
- PARK7 (PMID 17459145)
- PHLPP1 (PMID 34182063)
- PPID (PMID 18614807)
- PROM1 (PMID 18985161)
- SNCA (PMID 12177198)
- SQSTM1 (PMID 24451142)
- TK2 (PMID 16565515)
- ULK1 (PMID 27629431)
- VDAC1 (PMID 18802751)
- XBP1 (PMID 26864693)

Rotenone results in decreased activity of protein:
- ACO1, ACO2, XDH (PMID 21570952)
- IFNG, IL6 (PMID 19635391)
- SOD1, SOD2 (PMID 30141137)
- CASP3 (PMID 36446982)
- CAT (PMID 23963993)
- CNTF (PMID 15748169)
- CYP19A1 (PMID 15319488)
- KCNH2 (PMID 24052561)
- LDHA (PMID 37473966)
- NAMPT (PMID 18486613)
- SLC18A2 (PMID 25496994)

Rotenone results in increased phosphorylation of protein:
- ATF4, ERN1 (PMID 26864693)
- EIF2AK3, EIF2S1 (PMID 19233273)
- JUN, MAPK14 (PMID 17324951)
- MAPK1, MAPK3 (PMID 19723537)
- MAPK8 (PMID 31648047)
- MAPK9 (PMID 32368861)
- MTOR (PMID 30141137)
- NFKBIA (PMID 32392329)
- SNCA (PMID 33157086)
- ULK1 (PMID 31926197)

Rotenone affects the expression of mRNA:
- ATP6V1G2, CNTNAP2, DCX, FGF14, NR4A2, OLFM1, PDE1A, SSTR2 (PMID 29428530)
- CXCR4, GLB1, MKI67, TUBB2B (PMID 33512557)
- DNAJB9 (PMID 36586010)
- PDK4 (PMID 32870474)

Rotenone results in increased activity of protein:
- ACO1 (PMID 21570952)
- CASP1 (PMID 30582969)
- CASP3 (PMID 12177198)
- CASP7 (PMID 16402917)
- CASP9 (PMID 16917840)
- MAPK8 (PMID 10780954)
- MMP2 (PMID 11929863)
- NFE2L2 (PMID 30818834)
- ODC1 (PMID 9834970)
- VDR (PMID 20143881)

Rotenone affects the localization of protein:
- DNM1L, MFN2 (PMID 30240821)
- PINK1, PRKN (PMID 32001317)
- AIFM1 (PMID 12880480)
- NFE2L2 (PMID 28245986)
- PARK7 (PMID 16439141)
- SNCA (PMID 19628769)
- TJP1 (PMID 23668856)
- TP53 (PMID 21223980)

Rotenone results in decreased phosphorylation of protein:
- AKT1, GSK3B (PMID 28245986)
- JAK1, JAK2 (PMID 19635391)
- NTRK1, NTRK2 (PMID 23189969)
- BAD (PMID 15280438)
- MTOR (PMID 34182063)

Rotenone affects the expression of protein:
- BAX, BCL2 (PMID 24755484)
- HAX1 (PMID 19763263)
- HSPA8 (PMID 27133439)

Rotenone results in increased expression of mRNA alternative form:
- APAF1, SMN1 (PMID 17064354)
- SNCA (PMID 19857570)

Rotenone results in increased cleavage of protein:
- CASP3 (PMID 18178165)
- CASP9 (PMID 18242171)
- PARP1 (PMID 14976342)

Rotenone results in increased expression of protein modified form:
- JUN (PMID 32368861)
- PARP1 (PMID 29371327)
- TP53 (PMID 25991017)

Rotenone results in decreased expression of:
- MIR1264, MIR19B1, MIR410 (PMID 35134991)

Rotenone results in decreased secretion of protein:
- FN1, TNFRSF11B (PMID 17651460)

Rotenone results in decreased methylation of gene:
- HCN2, NEFM (PMID 32178731)

Rotenone affects the activity of protein:
- ABCB1 (PMID 15796199)

Rotenone results in decreased secretion of protein modified form:
- APP (PMID 22906069)

Rotenone affects the phosphorylation of protein:
- BMI1 (PMID 33157086)

Rotenone results in increased secretion of protein:
- CASP3 (PMID 26963176)

Rotenone results in increased degradation of mRNA:
- CP (PMID 19019832)

Rotenone results in decreased susceptibility to protein:
- LEP (PMID 11342529)

Rotenone results in increased lipidation of protein:
- MAP1LC3B (PMID 31648047)

Rotenone results in increased expression of:
- MIR146A (PMID 32392329)

Rotenone affects the splicing of mRNA:
- NDUFB11 (PMID 23246602)
